xinfeng
Homo sapiens, Comparative Toxicogenomics Database, MeSH C533622

Xinfeng results in decreased expression of mRNA:
- CHUK, IL6, TNF, TRAF2 (PMID 38160870)

Xinfeng results in increased expression of mRNA:
- IL10, IL4 (PMID 38160870)

Xinfeng affects the expression of protein:
- TNF (PMID 38160870)

Xinfeng results in decreased expression of protein:
- TRAF2 (PMID 38160870)

Interactions in context:
- TRAF2 protein inhibits the reaction [xinfeng results in increased expression of IL10 mRNA] (PMID 38160870)
- TRAF2 protein inhibits the reaction [xinfeng results in increased expression of IL4 mRNA] (PMID 38160870)
- TRAF2 protein inhibits the reaction [xinfeng results in decreased expression of IL6 mRNA] (PMID 38160870)
- xinfeng results in decreased expression of and affects the localization of RELA mRNA (PMID 38160870)
- TRAF2 protein inhibits the reaction [xinfeng results in decreased expression of TNF mRNA] (PMID 38160870)

Effects on cell and tissue processes:
- xinfeng results in increased negative regulation of inflammatory response, in Blood, Serum (PMID 38160870)
